An enzyme

[Reaction]
  fumigaclavine A + prenyl diphosphate = fumigaclavine C + diphosphate

[Reactions in KEGG]
  Fumigaclavine A + Dimethylallyl diphosphate <=> Fumigaclavine C + Diphosphate (R10201)

[Substrates]
  fumigaclavine A; prenyl diphosphate

[Products]
  fumigaclavine C; diphosphate

[Pathways]
  Indole alkaloid biosynthesis (map00901)
  Metabolic pathways (map01100)
  Biosynthesis of secondary metabolites (map01110)

The enzyme described above: fumigaclavine A dimethylallyltransferase
EC 2.5.1.100
Class: Transferases > Transferring alkyl or aryl groups, other than methyl groups > Transferring alkyl or aryl groups, other than methyl groups (only sub-subclass identified to date)
Systematic name: prenyl-diphosphate:fumigaclavine A prenyltransferase
Also called: FgaPT1; dimethylallyl-diphosphate:fumigaclavine A dimethylallyltransferase

[Comment]
  Fumigaclavine C is an ergot alkaloid produced by some fungi of the Trichocomaceae family. Activity does not require any metal ions.

[Orthologs]
  fumigaclavine A dimethylallyltransferase (FGAPT1, K14135)

[History]
  EC 2.5.1.100 created 2012

[References]
  Unsold IA and Li SM. Reverse prenyltransferase in the biosynthesis of fumigaclavine C in Aspergillus fumigatus: gene expression, purification, and characterization of fumigaclavine C synthase FGAPT1. Chembiochem 7:158-64 (2006) PMID:16397874
